# Pecr, peroxisomal trans-2-enoyl-CoA reductase (Rattus norvegicus)

Lipid-related gene in the LIPID MAPS Proteome Database (LMP012846). Gene ID 113956. UniProt Q9WVK3.

Synonyms: TERP;
Alternate names: peroxisomal trans-2-enoyl-CoA reductase; RLF98; PX-2,4-DCR1; perosisomal 2-enoyl-CoA reductase; peroxisomal 2,4-dienoyl-CoA reductase;
Map Location: 9q33
EC Number: 1.3.1.38
Summary: member of the short-chain dehydrogenase/reductase (SDR) family [RGD, Feb 2006]
Catalytic Activity: Acyl-CoA + NADP(+) = trans-2,3-dehydroacyl-CoA + NADPH.
Function: Participates in chain elongation of fatty acids. Has no 2,4-dienoyl-CoA reductase activity (By similarity)
Induction: Up-regulated by fasting
Pathway: Lipid metabolism; fatty acid biosynthesis.
Similarity: Belongs to the short-chain dehydrogenases/reductases (SDR) family
Subcellular Location: Peroxisome .
Subunit: Interacts with PEX5, probably required to target it into peroxisomes
Tissue Specificity: Highly expressed in liver and kidney. Weakly expressed in other tissues
KEGG pathways: Biosynthesis of unsaturated fatty acids; Fatty acid metabolism; Metabolic pathways; Peroxisome
GO function: trans-2-enoyl-CoA reductase (NADPH) activity (ISS)
GO process: fatty acid biosynthetic process (IEA)
GO component: intracellular membrane-bounded organelle (ISS); mitochondrion (ISS); peroxisomal membrane (ISS); peroxisome (IDA)
Domains: Glucose/ribitol dehydrogenase; NAD(P)-binding domain